Organism: Homo sapiens

Regulation collected from pathway and interaction resources:
1. NR1I2 (Nuclear receptor subfamily 1 group I member 2) induces transcription of [this gene product] [HTRI, HTRIdb, DoRothEA confidence D; PMID 19129222]
2. Binding partners, no direction known: NDUFAF4 [HINT, HuRI, IntAct; PMID 24344204, 25910212, 27499296, 33961781, 25416956, 32296183]; SNRPA [HuRI, IntAct; PMID 25416956, 32296183]

Intercellular roles and location: intracellular

Target: NDUFAF3
Identifier: Q9BU61
Protein name: NADH dehydrogenase [ubiquinone] 1 alpha subcomplex assembly factor 3